creosol
Homo sapiens, Comparative Toxicogenomics Database, MeSH C025390

Creosol results in increased activity of protein:
- TRPA1, TRPV3 (PMID 29658714)

Creosol binds to protein:
- ALB (PMID 11334365)

Creosol results in increased expression of protein:
- CD86 (PMID 21742781)
